# 3-Oxopalmitoyl-CoA
KEGG compound C05259
Also called: 3-Ketopalmitoyl-CoA; 3-Oxohexadecanoyl-CoA

Properties:
  Formula: C37H64N7O18P3S
  Exact mass: 1019.3241
  Mol weight: 1019.93

Reactions:
  Tetradecanoyl-CoA + Acetyl-CoA <=> CoA + 3-Oxopalmitoyl-CoA (R03991, EC 2.3.1.155, 2.3.1.16)
  (S)-3-Hydroxyhexadecanoyl-CoA + NAD+ <=> 3-Oxopalmitoyl-CoA + NADH + H+ (R04737, EC 1.1.1.211, 1.1.1.35)

Pathways:
  Fatty acid elongation (map00062)
  Fatty acid degradation (map00071)
  Metabolic pathways (map01100)
  Fatty acid metabolism (map01212)

Modules:
  Fatty acid elongation in mitochondria (M00085)
  beta-Oxidation (M00087)

Classification:
  Lipids > FA  Fatty acyls > FA07 Fatty esters > FA0705 Fatty acyl CoAs

Cross-references:
  PubChem: 7646
  ChEBI: 15491
  LIPIDMAPS: LMFA07050250
  J-GLOBAL: J2.755.078I
